TAOK2 (Homo sapiens): relations recorded in PhosphoSitePlus

TAOK2 controls phosphorylation of RND3 [PMID 23622247, 24719451, 32041905]; SEPTIN7 [PMID 17287340, 18212344, 18669648, 19276368, 19413330, 19664995 and 25 more].